becn1 (ZFIN:ZDB-GENE-040426-1666)
Organism: Danio rerio
Type: Gene Ontology causal activity model

Annotated activities:
- becn1 acts causally upstream of or within heart development [mutant phenotype: PMID 24441423]
- becn1 acts causally upstream of or within cellular senescence [genetic interaction: PMID 24967584]
- becn1 acts causally upstream of or within regulation of skeletal muscle tissue regeneration [mutant phenotype: PMID 27467399]
- becn1 has no recorded molecular function [no data found: GO_REF:0000015]
- becn1 acts causally upstream of or within autophagy [mutant phenotype: PMID 24441423]